ACY1 (aminoacylase 1)
Signalling relations curated in SPIKE. Organism: Homo sapiens.

- Interacts with: TTC1 (IP) [PMID 16189514]; ACY1 (Y2H) [PMID 16189514]; ACY1 (Y2H) [PMID 16189514]